Glycan: GXXFG
KEGG glycan G04985
Also called: (Gal)1 (Glc)5 (LFuc)1 (Xyl)3

Properties
* Mass: 1533.4
* Composition: (Gal)1 (Glc)5 (LFuc)1 (Xyl)3

Cross-references
* CCSD
* GlyTouCan: G03282AN
* JCGGDB: JCGG-STR011334
